Pathway figure: LXR agonist inhibits inflammation through regulating MyD88 mRNA alternative splicing
Paper: LXR agonist inhibits inflammation through regulating MyD88 mRNA alternative splicing. Ni Li, et al. Front Pharmacol. 2022;13:973612. PMC9614042, F10
Candidate Homo sapiens genes, from OCR of the figure and alias matching: TLR4, MYD88, IRAK4, SF3A1
Candidate Mus musculus genes, from OCR of the figure and alias matching: Myd88, Irak4, Sf3a1

Caption: The proposed anti-inflammatory mechanism of T0901317. TLR4-mediated inflammatory pathway was activated by stimulating with LPS. T0901317, a potent LXR agonist, exhibits anti-inflammatory effect through increasing mRNA level of MyD88-S splicing isoform by down-regulating SF3A1 expression, leading to NF-κB mediated inhibition of inflammatory response in RAW264.7 macrophages.
